Organism: Homo sapiens

Regulation collected from pathway and interaction resources:
1. CDC42 (Cell division control protein 42 homolog) activates [this gene product] [ACSN, HINT, HPRD, IntAct, KEGG, Lit-BM-17, SPIKE, Wang; PMID 10461188, 10559936, 10613909, 10934474, 11248548, 11340065, 11413130, 11950587, 15003621, 15020669, 18719708, 17353931, 22653441, 29295922, 29734338, 31478661, 32707033, 9822598, 20936779, 11756552, 26598620, 16189514]
2. [this gene product] ([this gene product]) activates [this gene product] [HINT, HPRD, HPRD-phos, Kinexus, SIGNOR, dbPTM, iPTMnet; PMID 17292838, 22988085, 23876315, 26598620, 29295922, 17192257, 17322306, 18212344, 18452278, 18669648, 18691976, 18707149, 19651622, 20068231, 15345747, 11668177, 20926745, 17081983, 19369195, 19690332]
3. PRKD1 (Serine/threonine-protein kinase D1) activates [this gene product] [PhosphoSite, SIGNOR, Sparser, iPTMnet; PMID 11668177, 26218748, 27903866, 26068882, 24840177]
4. PRKD3 (Serine/threonine-protein kinase D3) activates [this gene product] [SIGNOR; PMID 23841590]
5. Signalling regulators without a cited paper, each activates [this gene product]: GNG12, NCK1, NCK2, RAC1 [KEGG, Wang]; PRKCE, RAC2, RAC3, SRC, YES1 [Wang]
6. Signalling regulators without a cited paper, each acts on [this gene product]: PRKD2 [PhosphoSite]
7. YY1 (Transcriptional repressor protein YY1) induces transcription of [this gene product] [DoRothEA-A, HOCOMOCO, ORegAnno, DoRothEA confidence A; PMID 22951020]
8. hsa-miR-199a* targets the mRNA of [this gene product] [miRTarBase; PMID 26399456, 31852997]
9. hsa-miR-145 targets the mRNA of [this gene product] [miRTarBase; PMID 22766504]
10. hsa-miR-24-3p targets the mRNA of [this gene product] [miRTarBase; PMID 23071155]
11. Small molecules without a cited paper, each acts on [this gene product]: 5330286 [CancerDrugsDB]
12. Phosphorylation at Ser99 by PRKD1 [PhosphoSite, Sparser; PMID 26068882]; [this gene product] [HPRD, KEA, PhosphoSite, phosphoELM; PMID 17192257]; PRKD2 [PhosphoSite]
13. Phosphorylation at Ser104 by [this gene product] [HPRD, KEA, PhosphoSite, phosphoELM; PMID 17192257, 18691976]
14. Phosphorylation at Ser105 by [this gene product] [HPRD, KEA; PMID 17192257, 18691976]
15. Phosphorylation at Ser126 by [this gene product] [KEA; PMID 17192257]
16. Phosphorylation at Ser138 by [this gene product] [HPRD, KEA; PMID 17192257, 18691976, 20068231]
17. Phosphorylation at Ser148 by [this gene product] [HPRD, KEA, PhosphoSite, phosphoELM; PMID 17192257, 18691976, 19651622, 20068231]
18. Phosphorylation at Ser167 by [this gene product] [HPRD, KEA, PhosphoSite, phosphoELM; PMID 17192257, 18691976]
19. Phosphorylation at Ser181 by [this gene product] [HPRD, KEA, PhosphoSite, phosphoELM; PMID 17322306, 18452278, 18669648, 18691976, 18707149, 19651622, 20068231, 17192257]
20. Phosphorylation at Thr207 by [this gene product] [HPRD, KEA, PhosphoSite, phosphoELM; PMID 17192257, 18212344, 18691976]
21. Phosphorylation at Ser258 by [this gene product] [HPRD, KEA, PhosphoSite; PMID 17192257, 18691976]
22. Phosphorylation at Ser291 by [this gene product] [HPRD, KEA, PhosphoSite, phosphoELM; PMID 17192257, 18691976, 20068231]; CDK15 [PhosphoSite, REACH; PMID 34262144]
23. Phosphorylation at Ser309 by [this gene product] [KEA; PMID 17192257]
24. Phosphorylation at Thr313 by [this gene product] [KEA; PMID 17192257]
25. Phosphorylation at Thr325 by [this gene product] [HPRD, KEA; PMID 17192257, 18669648, 18691976, 20068231]
26. Phosphorylation at Ser474 by [this gene product] [HPRD, KEA, PhosphoSite, RLIMS-P, SIGNOR, Sparser, phosphoELM; PMID 15345747, 11668177, 20926745, 26598620, 30206161]; PRKD1 [PhosphoSite, SIGNOR; PMID 24840177]; PRKD3 [SIGNOR; PMID 23841590]
27. Phosphorylation at Thr478 by [this gene product] [HPRD, KEA, PhosphoSite, phosphoELM; PMID 17192257, 18669648, 18691976, 20068231]
28. Binding partners, no direction known: INKA1 [HINT, HuRI, IntAct; PMID 26607847, 33961781, 32296183]; SFN [IntAct, SPIKE; PMID 15778465, 36931259]; YWHAB [HINT, IntAct, SPIKE; PMID 17353931, 24255178, 29100370, 32707033, 33961781, 35271311, 17145710]; YWHAE [HINT, IntAct; PMID 29100370, 32707033, 35271311, 36931259]; YWHAQ [HINT, IntAct, SPIKE; PMID 15161933, 17353931, 32707033, 33961781, 35271311, 36931259, 17145710]

Intercellular roles and location: intracellular, receptor, transmembrane

Target: PAK4
Identifier: O96013
Protein name: Serine/threonine-protein kinase PAK 4